Organism: Homo sapiens

Receptors in cell-cell communication lists:
GABBR1 (Gamma-aminobutyric acid type B receptor subunit 1): listed by CellChatDB v2; GABA-B signalling; non-protein signaling; PMID 32871173, 30541966
GABBR2 (Gamma-aminobutyric acid type B receptor subunit 2): listed by CellChatDB v2; GABA-B signalling; non-protein signaling; PMID 32871173, 30541966
GABRA1+GABRB2: listed by CellChatDB v2; GABA-A signalling; non-protein signaling; PMID 34417930, 23038269
GABRA1+GABRB2+GABRD: listed by CellChatDB v2; GABA-A signalling; non-protein signaling; PMID 34417930, 23038269
GABRA1+GABRB2+GABRG2: listed by CellChatDB v2; GABA-A signalling; non-protein signaling; PMID 34417930, 23038269
GABRA1+GABRB3: listed by CellChatDB v2; GABA-A signalling; non-protein signaling; PMID 34417930, 23038269
GABRA1+GABRB3+GABRG2: listed by CellChatDB v2; GABA-A signalling; non-protein signaling; PMID 34417930, 23038269
GABRA2+GABRB3+GABRG2: listed by CellChatDB v2; GABA-A signalling; non-protein signaling; PMID 34417930, 23038269
GABRA3+GABRB3+GABRE: listed by CellChatDB v2; GABA-A signalling; non-protein signaling; PMID 34417930, 23038269
GABRA3+GABRB3+GABRG2: listed by CellChatDB v2; GABA-A signalling; non-protein signaling; PMID 34417930, 23038269
GABRA3+GABRB3+GABRQ: listed by CellChatDB v2; GABA-A signalling; non-protein signaling; PMID 34417930, 23038269
GABRA4+GABRB2+GABRD: listed by CellChatDB v2; GABA-A signalling; non-protein signaling; PMID 34417930, 23038269
GABRA4+GABRB3+GABRD: listed by CellChatDB v2; GABA-A signalling; non-protein signaling; PMID 34417930, 23038269
GABRA4+GABRB3+GABRG2: listed by CellChatDB v2; GABA-A signalling; non-protein signaling; PMID 34417930, 23038269
GABRA5+GABRB3+GABRG2: listed by CellChatDB v2; GABA-A signalling; non-protein signaling; PMID 34417930, 23038269
GABRA6+GABRB3+GABRD: listed by CellChatDB v2; GABA-A signalling; non-protein signaling; PMID 34417930, 23038269
GABRA6+GABRB3+GABRG2: listed by CellChatDB v2; GABA-A signalling; non-protein signaling; PMID 34417930, 23038269

Ligand: SLC6A13+GAD2